Reaction: formaldehyde (MNXM1364673) + a reduced two electron carrier (MNXM36) = methanol (MNXM729799) + Acceptor (MNXM8975)
Not balanced or not checked.

The same reaction in each source database:
- MetaCyc: methanol + an oxidized electron carrier => formaldehyde + a reduced two electron carrier
- ModelSEED: Methanol + Acceptor = Formaldehyde + Donor-H2

Names: methanol dehydrogenase (nicotinoprotein)
EC numbers: 1.1.99.37 (methanol dehydrogenase (nicotinoprotein))
Source identifiers: MetaCyc RXN-21247, ModelSEED rxn44933
MetaNetX MNXR191492
